PdxQ3 regulon
Mycobacterium abscessus ATCC 19977, RegPrecise 3

Biological process: Pyridoxine/pyridoxal homeostasis
Regulator family: GntR/MocR
Regulator locus tag: MAB_3582
Regulog: PdxQ3 - Mycobacteriaceae
Regulator type: Transcription factor
Size: 1 genes in 1 operons
Method: comparative genomics reconstruction; positions are relative to the first gene's start codon

Regulated operons:
- COG2050. Site: ATTGTAAT-(1)-AGGACAAT-(6)-ATTGCACT at -55 (score 11.5). Genes: COG2050 (MAB_3581c): Uncharacterized protein, possibly involved in aromatic compounds catabolism.
